Compound: 3-Hydroxyethylchlorophyllide a
KEGG compound C18154
Also called: 3-Devinyl-3-(1-hydroxyethyl)chlorophyllide a

Properties
- Formula: C35H36MgN4O6
- Exact mass: 632.2485
- Mol weight: 632.99

Reactions
- Chlorophyllide + H2O <=> 3-Hydroxyethylchlorophyllide a (R09059, EC 4.2.1.165)
- 3-Hydroxyethylchlorophyllide a + 2 Reduced ferredoxin + ATP + H2O + 2 H+ <=> 3-Hydroxyethylbacteriochlorophyllide a + 2 Oxidized ferredoxin + ADP + Orthophosphate (R09060, EC 1.3.7.15)

Pathways
- Porphyrin metabolism (map00860)
- Biosynthesis of secondary metabolites (map01110)

Cross-references
- PubChem: 96024371
